Relations of Homo sapiens TOR1B in Comparative Toxicogenomics Database, through Pathway Commons
Gene-to-gene relations here were derived automatically, often by joining two papers through a shared chemical. They need not mean that one gene acts on the other.

TOR1B is affected by 2,4,6-tribromophenol [PMID 31675489]; CGP 52608 [PMID 28238834]; Delta(9)-tetrahydrocannabinol [PMID 29691375]; Lactic Acid [PMID 30851411]; Resveratrol [PMID 23557933]; Zinc deficiency [PMID 18593933]; all-trans-retinoic acid [PMID 15498508, 33167477]; atrazine [PMID 22378314]; benzene [PMID 19162166]; bisphenol A [PMID 31675489]; ivermectin [PMID 32959892]; nickel atom [PMID 23195993]; paracetamol [PMID 22230336, 33387578]; tamibarotene [PMID 15498508]; urethane [PMID 28818685]; valproic acid [PMID 25979313, 28001369].
TOR1B is in a complex with RORA.